Relations of Homo sapiens RPSA in Comparative Toxicogenomics Database, through Pathway Commons
This database curates links between chemicals and genes. Its gene-to-gene pairs are inferred by rule, often only because both genes are linked to the same chemical, so the cited papers may not show a direct effect.

RPSA has its expression controlled by FGF2 [PMID 37664457]; INS [PMID 28628672]; TP53 [PMID 19363521].
RPSA has its state changed by ABCC1 [PMID 12018890, 23052202, 26598702]; AQP7 [PMID 11972053, 32406909]; AQP9 [PMID 11972053, 15336539, 16968895, 19100828, 19341753, 23563754 and 3 more]; AS3MT [PMID 28537708, 32406909]; ATOX1 [PMID 15359738, 32278528]; ATP7A [PMID 11350187, 14985339, 15359738, 15467011, 15923132, 21336677 and 5 more]; ATP7B [PMID 15359738, 16549536, 24368744, 24522273, 32278528]; CLDN3 [PMID 15359738, 23053666]; CLDN4 [PMID 15359738, 23053666]; CSF3 [PMID 22940758, 26598702]; CTSL [PMID 23968587, 32406909]; FLOT1 [PMID 22669515, 25895662]; FLOT2 [PMID 22669515, 25895662]; GSTO1 [PMID 16930657, 32406909]; MTHFR [PMID 15359738, 24583748]; OGA; PNP [PMID 12928150, 19248796, 32406909]; SCO1 [PMID 15359738, 21563821]; SCO2 [PMID 15359738, 21563821, 23345593]; SELENBP1 [PMID 15359738, 23720494]; SLC2A1 [PMID 17064664, 26598702]; SLC31A1 [PMID 15359738, 25594011, 32278528]; SLC31A2 [PMID 15359738, 24522273]; SLCO1B1 [PMID 16479312, 32406909]; SMIM1 [PMID 15359738, 23720494].
RPSA is affected by (Z)-3-butylidenephthalide [PMID 23770345]; 17beta-estradiol [PMID 20823114]; 17beta-hydroxy-17-methylestra-4,9,11-trien-3-one [PMID 17152098]; 3,3',5,5'-tetrabromobisphenol A [PMID 30098271]; 3-isobutyl-1-methyl-7H-xanthine [PMID 28628672]; 4,4'-sulfonyldiphenol [PMID 28628672, 34186270]; 5-aza-2'-deoxycytidine [PMID 19363521]; 5-azacytidine [PMID 20823114]; Arsenic Trioxide [PMID 26598702, 27829220]; Bisphenol B [PMID 34186270]; Copper; FR900359 [PMID 37730182]; Glucose [PMID 22314686]; N-methyl-4-phenylpyridinium [PMID 24675778]; N-methyl-N'-nitro-N-nitrosoguanidine [PMID 12773770]; all-trans-retinoic acid [PMID 23724009]; antimycin A [PMID 33512557]; arsenite(3-) [PMID 32406909]; bisphenol A [PMID 15223131, 25181051, 28159858, 28628672, 29275510, 30903817 and 5 more]; bisphenol F [PMID 34186270]; bucladesine [PMID 20823114]; bufalin [PMID 23091618]; cadmium atom [PMID 33040242, 35301059]; chloropicrin [PMID 26352163]; cisplatin [PMID 27594783].
RPSA is affected by cocaine [PMID 12629581]; copper(II) oxide [PMID 25470785]; crocidolite asbestos [PMID 29523930]; dexamethasone [PMID 28628672]; dicrotophos [PMID 28302478]; disodium selenite [PMID 18175754]; dopamine [PMID 24675778]; enzyme inhibitor [PMID 23301498]; hydrogen peroxide [PMID 34581912]; indometacin [PMID 28628672]; ivermectin [PMID 32959892]; lipopolysaccharide [PMID 35953652]; medroxyprogesterone acetate [PMID 20823114]; perfluorooctanoic acid [PMID 26879310]; phenytoin [PMID 14741686]; picoxystrobin [PMID 33512557]; propofol [PMID 35953652]; quercetin [PMID 15221776]; ribonucleotide; silicon dioxide [PMID 25895662]; sodium arsenite [PMID 23570992, 30528433]; sulforaphane; tebufenpyrad [PMID 33512557]; thifluzamide [PMID 33512557]; vorinostat [PMID 20543569].
RPSA is in a complex with G3BP1.